# lazertinib
Type: synthetic organic, approved drug

Targets:
- epidermal growth factor receptor [EGFR] (inhibitor, inhibition; pIC50 7.7; human)
- Janus kinase 3 [JAK3] (inhibitor, inhibition; pIC50 7.7; human)
- kinase insert domain receptor [KDR] (inhibitor, inhibition; pIC50 6.0; human)
- spleen associated tyrosine kinase [SYK] (inhibitor, inhibition; pIC50 6.0-6.7; human)